Serpinb7 (MGI:MGI:2151053)
Organism: Mus musculus
Type: Gene Ontology causal activity model

Annotated activities:
- Serpinb7 acts causally upstream of or within regulation of proteolysis [sequence orthology: PMID 11473647]